chalcone epoxide
Mus musculus, Comparative Toxicogenomics Database, MeSH C028770

Chalcone epoxide results in increased activity of protein:
- Ephx1 (PMID 3621371)
